Gluconeogenesis in Alcanivorax borkumensis (strain ATCC 700651 / DSM 11573 / NCIMB 13689 / SK2)

Class: Carbohydrate biosynthesis

Member: Glucose-6-phosphate isomerase, gene pgi (ABO_0936), UniProt Q0VR14, EC 5.3.1.9
  alpha-D-glucose 6-phosphate = beta-D-fructose 6-phosphate [RHEA:11816]
  Location: Cytoplasm
  Function: Catalyzes the reversible isomerization of glucose-6-phosphate to fructose-6-phosphate.
  Evidence for the pathway: by sequence model
Member: Triosephosphate isomerase, gene tpiA (ABO_0325), UniProt Q0VSS5, EC 5.3.1.1
  D-glyceraldehyde 3-phosphate = dihydroxyacetone phosphate [RHEA:18585]
  Location: Cytoplasm
  Function: Involved in the gluconeogenesis. Catalyzes stereospecifically the conversion of dihydroxyacetone phosphate (DHAP) to D-glyceraldehyde-3-phosphate (G3P).
  Evidence for the pathway: by sequence model
